MNXR206832: reaction in the MetaNetX namespace

Reaction: sulfanilamide (MNXM725453) [side 1] = sulfanilamide (MNXM725453) [side 2]
Mass and charge balanced. Transport between compartments.
Compounds:
- sulfanilamide (MNXM725453; chebi:45373), C6H8N2O2S, charge 0, SMILES NC1=CC=C(S(N)(=O)=O)C=C1

The same reaction in each source database:
- VMH SANILAMIDEtex: Sulfanilamide [extracellular] => Sulfanilamide [periplasm]
